Organism: Homo sapiens
Source: PhosphoSitePlus regulatory sites

Modified sites with a known effect (18):
- S235 phosphorylation: MELLNEKsPSSQETH | function: protein stabilization; molecular association, regulation; ubiquitination; phosphorylation | process: carcinogenesis, induced | protein binding: USP7 (induced) | PMID 35216969
- T241 phosphorylation: KSPSSQEtHDSPFCL | function: protein degradation; molecular association, regulation | process: carcinogenesis, induced; apoptosis, inhibited; signaling pathway regulation | protein binding: mTOR (disrupted) | note: PI3K-Akt signaling | PMID 19446321
- S244 phosphorylation: SSQETHDsPFCLRKQ | function: protein degradation; molecular association, regulation | process: carcinogenesis, induced; apoptosis, inhibited; signaling pathway regulation | protein binding: mTOR (disrupted) | note: PI3K-Akt signaling | PMID 19446321
- S258 phosphorylation: QSHDNRKsTSFMSVS | function: protein degradation; molecular association, regulation | process: carcinogenesis, induced; apoptosis, inhibited; signaling pathway regulation | protein binding: mTOR (disrupted) | note: PI3K-Akt signaling | PMID 19446321
- T259 phosphorylation: SHDNRKStSFMSVSP | function: protein degradation; molecular association, regulation | process: carcinogenesis, induced; apoptosis, inhibited; signaling pathway regulation | protein binding: mTOR (disrupted) | note: PI3K-Akt signaling | PMID 19446321
- S263 phosphorylation: RKSTSFMsVSPSKEI | function: protein degradation; molecular association, regulation | process: carcinogenesis, induced; apoptosis, inhibited; signaling pathway regulation | protein binding: mTOR (disrupted) | note: PI3K-Akt signaling | PMID 19446321
- S265 phosphorylation: STSFMSVsPSKEIKI | function: protein degradation; molecular association, regulation | process: carcinogenesis, induced; apoptosis, inhibited; signaling pathway regulation | protein binding: mTOR (disrupted) | note: PI3K-Akt signaling | PMID 19446321
- S282 phosphorylation: AVRRSSMsSCGSSGY | function: protein degradation; molecular association, regulation | process: carcinogenesis, induced; apoptosis, inhibited; signaling pathway regulation | protein binding: mTOR (disrupted) | note: PI3K-Akt signaling | PMID 19446321
- S283 phosphorylation: VRRSSMSsCGSSGYF | function: protein degradation; molecular association, regulation | process: carcinogenesis, induced; apoptosis, inhibited; signaling pathway regulation | protein binding: mTOR (disrupted) | note: PI3K-Akt signaling | PMID 19446321
- S286 phosphorylation: SSMSSCGsSGYFSSS | function: protein degradation; molecular association, regulation; ubiquitination | protein binding: BTRC (induced); FBW1B (induced) | PMID 22017875; 22017876; 22017877
- S287 phosphorylation: SMSSCGSsGYFSSSP | function: protein degradation; molecular association, regulation; ubiquitination | process: carcinogenesis, induced; apoptosis, inhibited; signaling pathway regulation | protein binding: BTRC (induced); mTOR (disrupted); FBW1B (induced) | note: PI3K-Akt signaling | PMID 19446321; 22017876; 22017877
- Y289 phosphorylation: SSCGSSGyFSSSPTL | function: protein stabilization; molecular association, regulation; ubiquitination; phosphorylation | process: cytoskeletal reorganization | protein binding: mTOR (disrupted) | note: inhibits ubiquitination, induces AKT phosphorylation, decrease mTOR inhibitory activity | PMID 34634301
- S291 phosphorylation: CGSSGYFsSSPTLSS | function: protein degradation; molecular association, regulation; ubiquitination | protein binding: BTRC (induced); FBW1B (induced) | PMID 22017876; 22017877
- S293 phosphorylation: SSGYFSSsPTLSSSP | function: protein degradation; molecular association, regulation | process: carcinogenesis, induced; apoptosis, inhibited; signaling pathway regulation | protein binding: BTRC (induced); mTOR (disrupted) | note: PI3K-Akt signaling | PMID 19446321; 22017875; 22017877
- T295 phosphorylation: GYFSSSPtLSSSPPV | function: protein degradation; molecular association, regulation | protein binding: BTRC (induced) | PMID 22017875
- S297 phosphorylation: FSSSPTLsSSPPVLC | function: protein degradation; molecular association, regulation | process: carcinogenesis, induced; apoptosis, inhibited; signaling pathway regulation | protein binding: mTOR (disrupted) | note: PI3K-Akt signaling | PMID 19446321
- S298 phosphorylation: SSSPTLSsSPPVLCN | function: protein degradation; molecular association, regulation | process: carcinogenesis, induced; apoptosis, inhibited; signaling pathway regulation | protein binding: mTOR (disrupted) | note: PI3K-Akt signaling | PMID 19446321
- S299 phosphorylation: SSPTLSSsPPVLCNP | function: protein degradation; molecular association, regulation | process: carcinogenesis, induced; apoptosis, inhibited; signaling pathway regulation | protein binding: BTRC (induced); mTOR (disrupted) | note: PI3K-Akt signaling | PMID 19446321; 22017875; 22017877

Protein: DEPTOR (DEP domain containing MTOR interacting protein)
Protein type: Apoptosis
UniProt: Q8TB45
